HIFA subunit regulation under normoxic and hypoxic conditions
Developments in the study of the role of lactate metabolism in the genesis and progression of thyroid cancer. Lei Shi, et al. Front Cell Dev Biol. 2025;13(NA). PMC12411480, F1

Mechanisms of HIF-α subunit regulation under normoxic and hypoxic conditions. (A) Under normoxic conditions, prolyl hydroxylases (PHDs) hydroxylate specific proline residues of the HIF-α subunit using oxygen, Fe2+, and α-ketoglutarate (α-KG). Hydroxylated HIF-α is recognized and ubiquitinated by VHL proteins and subsequently degraded via the proteasomal pathway. (B) Under hypoxic conditions, where oxygen deprivation results in suppressed activity of PHDs, the HIF-α subunit is not hydroxylated, thus evading recognition and degradation by VHL and stabilizing and accumulating within the cell. Subsequently, HIF-α translocates to the nucleus, forms a heterodimer with HIF-1β, binds to coactivators such as p300/CBP, recognizes and binds to hypoxia response elements (HREs), activates the transcription of downstream genes, and facilitates cellular adaptation to a hypoxic environment

Automatic matches of the figure's words to Homo sapiens gene names (unchecked): HIF1A, SETD2, ARNT, EP300, CREBBP, EIF4E, OPN1LW, PAG1, PCBP4
